Toxaphene (part 2 of 3)
Gadus morhua, Comparative Toxicogenomics Database, MeSH D014112

- [Aroclors co-treated with Hydrocarbons, Chlorinated co-treated with Hexachlorocyclohexane co-treated with Toxaphene co-treated with Chlordan] results in decreased expression of FNBP4 mRNA (PMID 37528559)
- [Aroclors co-treated with Hydrocarbons, Chlorinated co-treated with Hexachlorocyclohexane co-treated with Toxaphene co-treated with Chlordan] results in decreased expression of FTCD mRNA (PMID 37528559)
- [Aroclors co-treated with Hydrocarbons, Chlorinated co-treated with Hexachlorocyclohexane co-treated with Toxaphene co-treated with Chlordan] results in increased expression of FYCO1A mRNA (PMID 37528559)
- [Aroclors co-treated with Hydrocarbons, Chlorinated co-treated with Hexachlorocyclohexane co-treated with Toxaphene co-treated with Chlordan] results in increased expression of G3BP1 mRNA (PMID 37528559)
- [Aroclors co-treated with Hydrocarbons, Chlorinated co-treated with Hexachlorocyclohexane co-treated with Toxaphene co-treated with Chlordan] results in decreased expression of GALT mRNA (PMID 37528559)
- [Aroclors co-treated with Hydrocarbons, Chlorinated co-treated with Hexachlorocyclohexane co-treated with Toxaphene co-treated with Chlordan] results in decreased expression of GAMT mRNA (PMID 37528559)
- [Aroclors co-treated with Hydrocarbons, Chlorinated co-treated with Hexachlorocyclohexane co-treated with Toxaphene co-treated with Chlordan] results in increased expression of GCLC mRNA (PMID 37528559)
- [Aroclors co-treated with Hydrocarbons, Chlorinated co-treated with Hexachlorocyclohexane co-treated with Toxaphene co-treated with Chlordan] results in increased expression of GCN1 mRNA (PMID 37528559)
- [Aroclors co-treated with Hydrocarbons, Chlorinated co-treated with Hexachlorocyclohexane co-treated with Toxaphene co-treated with Chlordan] results in increased expression of GDI1 mRNA (PMID 37528559)
- [Aroclors co-treated with Hydrocarbons, Chlorinated co-treated with Hexachlorocyclohexane co-treated with Toxaphene co-treated with Chlordan] results in increased expression of GDPD1 mRNA (PMID 37528559)
- [Aroclors co-treated with Hydrocarbons, Chlorinated co-treated with Hexachlorocyclohexane co-treated with Toxaphene co-treated with Chlordan] results in increased expression of GFPT1 mRNA (PMID 37528559)
- [Aroclors co-treated with Hydrocarbons, Chlorinated co-treated with Hexachlorocyclohexane co-treated with Toxaphene co-treated with Chlordan] results in decreased expression of GKUP mRNA (PMID 37528559)
- [Aroclors co-treated with Hydrocarbons, Chlorinated co-treated with Hexachlorocyclohexane co-treated with Toxaphene co-treated with Chlordan] results in increased expression of GNPAT mRNA (PMID 37528559)
- [Aroclors co-treated with Hydrocarbons, Chlorinated co-treated with Hexachlorocyclohexane co-treated with Toxaphene co-treated with Chlordan] results in increased expression of GNSA mRNA (PMID 37528559)
- [Aroclors co-treated with Hydrocarbons, Chlorinated co-treated with Hexachlorocyclohexane co-treated with Toxaphene co-treated with Chlordan] results in increased expression of GNSB mRNA (PMID 37528559)
- [Aroclors co-treated with Hydrocarbons, Chlorinated co-treated with Hexachlorocyclohexane co-treated with Toxaphene co-treated with Chlordan] results in increased expression of GOLGA2 mRNA (PMID 37528559)
- [Aroclors co-treated with Hydrocarbons, Chlorinated co-treated with Hexachlorocyclohexane co-treated with Toxaphene co-treated with Chlordan] results in increased expression of GORASP1 mRNA (PMID 37528559)
- [Aroclors co-treated with Hydrocarbons, Chlorinated co-treated with Hexachlorocyclohexane co-treated with Toxaphene co-treated with Chlordan] results in decreased expression of GRAMD1C mRNA (PMID 37528559)
- [Aroclors co-treated with Hydrocarbons, Chlorinated co-treated with Hexachlorocyclohexane co-treated with Toxaphene co-treated with Chlordan] results in increased expression of GSPT1L mRNA (PMID 37528559)
- [Aroclors co-treated with Hydrocarbons, Chlorinated co-treated with Hexachlorocyclohexane co-treated with Toxaphene co-treated with Chlordan] results in decreased expression of GTF2B mRNA (PMID 37528559)
- [Aroclors co-treated with Hydrocarbons, Chlorinated co-treated with Hexachlorocyclohexane co-treated with Toxaphene co-treated with Chlordan] results in increased expression of HDAC1 mRNA (PMID 37528559)
- [Aroclors co-treated with Hydrocarbons, Chlorinated co-treated with Hexachlorocyclohexane co-treated with Toxaphene co-treated with Chlordan] results in decreased expression of HDHD2 mRNA (PMID 37528559)
- [Aroclors co-treated with Hydrocarbons, Chlorinated co-treated with Hexachlorocyclohexane co-treated with Toxaphene co-treated with Chlordan] results in increased expression of HEATR1 mRNA (PMID 37528559)
- [Aroclors co-treated with Hydrocarbons, Chlorinated co-treated with Hexachlorocyclohexane co-treated with Toxaphene co-treated with Chlordan] results in increased expression of HERPUD1 mRNA (PMID 37528559)
- [Aroclors co-treated with Hydrocarbons, Chlorinated co-treated with Hexachlorocyclohexane co-treated with Toxaphene co-treated with Chlordan] results in increased expression of HMGCS1 mRNA (PMID 37528559)
- [Aroclors co-treated with Hydrocarbons, Chlorinated co-treated with Hexachlorocyclohexane co-treated with Toxaphene co-treated with Chlordan] results in decreased expression of HSD17B14 mRNA (PMID 37528559)
- [Aroclors co-treated with Hydrocarbons, Chlorinated co-treated with Hexachlorocyclohexane co-treated with Toxaphene co-treated with Chlordan] results in increased expression of HSPA5 mRNA (PMID 37528559)
- [Aroclors co-treated with Hydrocarbons, Chlorinated co-treated with Hexachlorocyclohexane co-treated with Toxaphene co-treated with Chlordan] results in increased expression of HSPA9 mRNA (PMID 37528559)
- [Aroclors co-treated with Hydrocarbons, Chlorinated co-treated with Hexachlorocyclohexane co-treated with Toxaphene co-treated with Chlordan] results in decreased expression of HSPB7 mRNA (PMID 37528559)
- [Aroclors co-treated with Hydrocarbons, Chlorinated co-treated with Hexachlorocyclohexane co-treated with Toxaphene co-treated with Chlordan] results in increased expression of HSPD1 mRNA (PMID 37528559)
- [Aroclors co-treated with Hydrocarbons, Chlorinated co-treated with Hexachlorocyclohexane co-treated with Toxaphene co-treated with Chlordan] results in increased expression of HYOU1 mRNA (PMID 37528559)
- [Aroclors co-treated with Hydrocarbons, Chlorinated co-treated with Hexachlorocyclohexane co-treated with Toxaphene co-treated with Chlordan] results in increased expression of IARS1 mRNA (PMID 37528559)
- [Aroclors co-treated with Hydrocarbons, Chlorinated co-treated with Hexachlorocyclohexane co-treated with Toxaphene co-treated with Chlordan] results in increased expression of IFI30A mRNA (PMID 37528559)
- [Aroclors co-treated with Hydrocarbons, Chlorinated co-treated with Hexachlorocyclohexane co-treated with Toxaphene co-treated with Chlordan] results in decreased expression of IKBKB mRNA (PMID 37528559)
- [Aroclors co-treated with Hydrocarbons, Chlorinated co-treated with Hexachlorocyclohexane co-treated with Toxaphene co-treated with Chlordan] results in decreased expression of ILKAP mRNA (PMID 37528559)
- [Aroclors co-treated with Hydrocarbons, Chlorinated co-treated with Hexachlorocyclohexane co-treated with Toxaphene co-treated with Chlordan] results in increased expression of IMPDH1B mRNA (PMID 37528559)
- [Aroclors co-treated with Hydrocarbons, Chlorinated co-treated with Hexachlorocyclohexane co-treated with Toxaphene co-treated with Chlordan] results in decreased expression of INPP5B mRNA (PMID 37528559)
- [Aroclors co-treated with Hydrocarbons, Chlorinated co-treated with Hexachlorocyclohexane co-treated with Toxaphene co-treated with Chlordan] results in decreased expression of INTS3 mRNA (PMID 37528559)
- [Aroclors co-treated with Hydrocarbons, Chlorinated co-treated with Hexachlorocyclohexane co-treated with Toxaphene co-treated with Chlordan] results in increased expression of IPO4 mRNA (PMID 37528559)
- [Aroclors co-treated with Hydrocarbons, Chlorinated co-treated with Hexachlorocyclohexane co-treated with Toxaphene co-treated with Chlordan] results in decreased expression of ITFG2 mRNA (PMID 37528559)
- [Aroclors co-treated with Hydrocarbons, Chlorinated co-treated with Hexachlorocyclohexane co-treated with Toxaphene co-treated with Chlordan] results in decreased expression of ITK mRNA (PMID 37528559)
- [Aroclors co-treated with Hydrocarbons, Chlorinated co-treated with Hexachlorocyclohexane co-treated with Toxaphene co-treated with Chlordan] results in increased expression of ITPKA mRNA (PMID 37528559)
- [Aroclors co-treated with Hydrocarbons, Chlorinated co-treated with Hexachlorocyclohexane co-treated with Toxaphene co-treated with Chlordan] results in decreased expression of KHDC4 mRNA (PMID 37528559)
- [Aroclors co-treated with Hydrocarbons, Chlorinated co-treated with Hexachlorocyclohexane co-treated with Toxaphene co-treated with Chlordan] results in decreased expression of KIF7 mRNA (PMID 37528559)
- [Aroclors co-treated with Hydrocarbons, Chlorinated co-treated with Hexachlorocyclohexane co-treated with Toxaphene co-treated with Chlordan] results in increased expression of KPNB1 mRNA (PMID 37528559)
- [Aroclors co-treated with Hydrocarbons, Chlorinated co-treated with Hexachlorocyclohexane co-treated with Toxaphene co-treated with Chlordan] results in increased expression of LARS1B mRNA (PMID 37528559)
- [Aroclors co-treated with Hydrocarbons, Chlorinated co-treated with Hexachlorocyclohexane co-treated with Toxaphene co-treated with Chlordan] results in decreased expression of LCK mRNA (PMID 37528559)
- [Aroclors co-treated with Hydrocarbons, Chlorinated co-treated with Hexachlorocyclohexane co-treated with Toxaphene co-treated with Chlordan] results in decreased expression of LDHD mRNA (PMID 37528559)
- [Aroclors co-treated with Hydrocarbons, Chlorinated co-treated with Hexachlorocyclohexane co-treated with Toxaphene co-treated with Chlordan] results in decreased expression of LEPR mRNA (PMID 37528559)
- [Aroclors co-treated with Hydrocarbons, Chlorinated co-treated with Hexachlorocyclohexane co-treated with Toxaphene co-treated with Chlordan] results in increased expression of LIPEB mRNA (PMID 37528559)
- [Aroclors co-treated with Hydrocarbons, Chlorinated co-treated with Hexachlorocyclohexane co-treated with Toxaphene co-treated with Chlordan] results in increased expression of LMNB2 mRNA (PMID 37528559)
- [Aroclors co-treated with Hydrocarbons, Chlorinated co-treated with Hexachlorocyclohexane co-treated with Toxaphene co-treated with Chlordan] results in increased expression of LRPAP1 mRNA (PMID 37528559)
- [Aroclors co-treated with Hydrocarbons, Chlorinated co-treated with Hexachlorocyclohexane co-treated with Toxaphene co-treated with Chlordan] results in decreased expression of LRR1 mRNA (PMID 37528559)
- [Aroclors co-treated with Hydrocarbons, Chlorinated co-treated with Hexachlorocyclohexane co-treated with Toxaphene co-treated with Chlordan] results in decreased expression of MAN2C1 mRNA (PMID 37528559)
- [Aroclors co-treated with Hydrocarbons, Chlorinated co-treated with Hexachlorocyclohexane co-treated with Toxaphene co-treated with Chlordan] results in increased expression of MANF mRNA (PMID 37528559)
- [Aroclors co-treated with Hydrocarbons, Chlorinated co-treated with Hexachlorocyclohexane co-treated with Toxaphene co-treated with Chlordan] results in increased expression of MARS1 mRNA (PMID 37528559)
- [Aroclors co-treated with Hydrocarbons, Chlorinated co-treated with Hexachlorocyclohexane co-treated with Toxaphene co-treated with Chlordan] results in increased expression of MDH1AB mRNA (PMID 37528559)
- [Aroclors co-treated with Hydrocarbons, Chlorinated co-treated with Hexachlorocyclohexane co-treated with Toxaphene co-treated with Chlordan] results in increased expression of ME2 mRNA (PMID 37528559)
- [Aroclors co-treated with Hydrocarbons, Chlorinated co-treated with Hexachlorocyclohexane co-treated with Toxaphene co-treated with Chlordan] results in increased expression of MECR mRNA (PMID 37528559)
- [Aroclors co-treated with Hydrocarbons, Chlorinated co-treated with Hexachlorocyclohexane co-treated with Toxaphene co-treated with Chlordan] results in decreased expression of METTL14 mRNA (PMID 37528559)
- [Aroclors co-treated with Hydrocarbons, Chlorinated co-treated with Hexachlorocyclohexane co-treated with Toxaphene co-treated with Chlordan] results in decreased expression of MIA2 mRNA (PMID 37528559)
- [Aroclors co-treated with Hydrocarbons, Chlorinated co-treated with Hexachlorocyclohexane co-treated with Toxaphene co-treated with Chlordan] results in increased expression of MLEC mRNA (PMID 37528559)
- [Aroclors co-treated with Hydrocarbons, Chlorinated co-treated with Hexachlorocyclohexane co-treated with Toxaphene co-treated with Chlordan] results in increased expression of MOB1A mRNA (PMID 37528559)
- [Aroclors co-treated with Hydrocarbons, Chlorinated co-treated with Hexachlorocyclohexane co-treated with Toxaphene co-treated with Chlordan] results in increased expression of MPHOSPH10 mRNA (PMID 37528559)
- [Aroclors co-treated with Hydrocarbons, Chlorinated co-treated with Hexachlorocyclohexane co-treated with Toxaphene co-treated with Chlordan] results in increased expression of MRPL12 mRNA (PMID 37528559)
- [Aroclors co-treated with Hydrocarbons, Chlorinated co-treated with Hexachlorocyclohexane co-treated with Toxaphene co-treated with Chlordan] results in decreased expression of MRS2 mRNA (PMID 37528559)
- [Aroclors co-treated with Hydrocarbons, Chlorinated co-treated with Hexachlorocyclohexane co-treated with Toxaphene co-treated with Chlordan] results in increased expression of MTDH mRNA (PMID 37528559)
- [Aroclors co-treated with Hydrocarbons, Chlorinated co-treated with Hexachlorocyclohexane co-treated with Toxaphene co-treated with Chlordan] results in decreased expression of MTHFSD mRNA (PMID 37528559)
- [Aroclors co-treated with Hydrocarbons, Chlorinated co-treated with Hexachlorocyclohexane co-treated with Toxaphene co-treated with Chlordan] results in increased expression of MTR mRNA (PMID 37528559)
- [Aroclors co-treated with Hydrocarbons, Chlorinated co-treated with Hexachlorocyclohexane co-treated with Toxaphene co-treated with Chlordan] results in increased expression of MYBBP1A mRNA (PMID 37528559)
- [Aroclors co-treated with Hydrocarbons, Chlorinated co-treated with Hexachlorocyclohexane co-treated with Toxaphene co-treated with Chlordan] results in decreased expression of MYOG mRNA (PMID 37528559)
- [Aroclors co-treated with Hydrocarbons, Chlorinated co-treated with Hexachlorocyclohexane co-treated with Toxaphene co-treated with Chlordan] results in increased expression of NAPSA mRNA (PMID 37528559)
- [Aroclors co-treated with Hydrocarbons, Chlorinated co-treated with Hexachlorocyclohexane co-treated with Toxaphene co-treated with Chlordan] results in increased expression of NAT10 mRNA (PMID 37528559)
- [Aroclors co-treated with Hydrocarbons, Chlorinated co-treated with Hexachlorocyclohexane co-treated with Toxaphene co-treated with Chlordan] results in increased expression of NEU1 mRNA (PMID 37528559)
- [Aroclors co-treated with Hydrocarbons, Chlorinated co-treated with Hexachlorocyclohexane co-treated with Toxaphene co-treated with Chlordan] results in increased expression of NIFK mRNA (PMID 37528559)
- [Aroclors co-treated with Hydrocarbons, Chlorinated co-treated with Hexachlorocyclohexane co-treated with Toxaphene co-treated with Chlordan] results in decreased expression of NIT1 mRNA (PMID 37528559)
- [Aroclors co-treated with Hydrocarbons, Chlorinated co-treated with Hexachlorocyclohexane co-treated with Toxaphene co-treated with Chlordan] results in increased expression of NLE1 mRNA (PMID 37528559)
- [Aroclors co-treated with Hydrocarbons, Chlorinated co-treated with Hexachlorocyclohexane co-treated with Toxaphene co-treated with Chlordan] results in increased expression of NOC3L mRNA (PMID 37528559)
- [Aroclors co-treated with Hydrocarbons, Chlorinated co-treated with Hexachlorocyclohexane co-treated with Toxaphene co-treated with Chlordan] results in increased expression of NOD1 mRNA (PMID 37528559)
- [Aroclors co-treated with Hydrocarbons, Chlorinated co-treated with Hexachlorocyclohexane co-treated with Toxaphene co-treated with Chlordan] results in increased expression of NOP2 mRNA (PMID 37528559)
- [Aroclors co-treated with Hydrocarbons, Chlorinated co-treated with Hexachlorocyclohexane co-treated with Toxaphene co-treated with Chlordan] results in increased expression of NPC2 mRNA (PMID 37528559)
- [Aroclors co-treated with Hydrocarbons, Chlorinated co-treated with Hexachlorocyclohexane co-treated with Toxaphene co-treated with Chlordan] results in increased expression of NPM3 mRNA (PMID 37528559)
- [Aroclors co-treated with Hydrocarbons, Chlorinated co-treated with Hexachlorocyclohexane co-treated with Toxaphene co-treated with Chlordan] results in decreased expression of NR1H4 mRNA (PMID 37528559)
- [Aroclors co-treated with Hydrocarbons, Chlorinated co-treated with Hexachlorocyclohexane co-treated with Toxaphene co-treated with Chlordan] results in decreased expression of NT5C2B mRNA (PMID 37528559)
- [Aroclors co-treated with Hydrocarbons, Chlorinated co-treated with Hexachlorocyclohexane co-treated with Toxaphene co-treated with Chlordan] results in decreased expression of NT5DC2 mRNA (PMID 37528559)
- [Aroclors co-treated with Hydrocarbons, Chlorinated co-treated with Hexachlorocyclohexane co-treated with Toxaphene co-treated with Chlordan] results in increased expression of NUP205 mRNA (PMID 37528559)
- [Aroclors co-treated with Hydrocarbons, Chlorinated co-treated with Hexachlorocyclohexane co-treated with Toxaphene co-treated with Chlordan] results in decreased expression of OGT.1 mRNA (PMID 37528559)
- [Aroclors co-treated with Hydrocarbons, Chlorinated co-treated with Hexachlorocyclohexane co-treated with Toxaphene co-treated with Chlordan] results in increased expression of OPA1 mRNA (PMID 37528559)
- [Aroclors co-treated with Hydrocarbons, Chlorinated co-treated with Hexachlorocyclohexane co-treated with Toxaphene co-treated with Chlordan] results in increased expression of OSTM1 mRNA (PMID 37528559)
- [Aroclors co-treated with Hydrocarbons, Chlorinated co-treated with Hexachlorocyclohexane co-treated with Toxaphene co-treated with Chlordan] results in decreased expression of OTOR mRNA (PMID 37528559)
- [Aroclors co-treated with Hydrocarbons, Chlorinated co-treated with Hexachlorocyclohexane co-treated with Toxaphene co-treated with Chlordan] results in increased expression of OTUD6B mRNA (PMID 37528559)
- [Aroclors co-treated with Hydrocarbons, Chlorinated co-treated with Hexachlorocyclohexane co-treated with Toxaphene co-treated with Chlordan] results in increased expression of PA2G4B mRNA (PMID 37528559)
- [Aroclors co-treated with Hydrocarbons, Chlorinated co-treated with Hexachlorocyclohexane co-treated with Toxaphene co-treated with Chlordan] results in increased expression of PAPSS1 mRNA (PMID 37528559)
- [Aroclors co-treated with Hydrocarbons, Chlorinated co-treated with Hexachlorocyclohexane co-treated with Toxaphene co-treated with Chlordan] results in increased expression of PCNA mRNA (PMID 37528559)
- [Aroclors co-treated with Hydrocarbons, Chlorinated co-treated with Hexachlorocyclohexane co-treated with Toxaphene co-treated with Chlordan] results in increased expression of PDIA3 mRNA (PMID 37528559)
- [Aroclors co-treated with Hydrocarbons, Chlorinated co-treated with Hexachlorocyclohexane co-treated with Toxaphene co-treated with Chlordan] results in increased expression of PDIA4 mRNA (PMID 37528559)
- [Aroclors co-treated with Hydrocarbons, Chlorinated co-treated with Hexachlorocyclohexane co-treated with Toxaphene co-treated with Chlordan] results in increased expression of PDIA6 mRNA (PMID 37528559)
- [Aroclors co-treated with Hydrocarbons, Chlorinated co-treated with Hexachlorocyclohexane co-treated with Toxaphene co-treated with Chlordan] results in decreased expression of PDPR mRNA (PMID 37528559)
- [Aroclors co-treated with Hydrocarbons, Chlorinated co-treated with Hexachlorocyclohexane co-treated with Toxaphene co-treated with Chlordan] results in increased expression of PEA15 mRNA (PMID 37528559)
- [Aroclors co-treated with Hydrocarbons, Chlorinated co-treated with Hexachlorocyclohexane co-treated with Toxaphene co-treated with Chlordan] results in increased expression of PHACTR2 mRNA (PMID 37528559)
- [Aroclors co-treated with Hydrocarbons, Chlorinated co-treated with Hexachlorocyclohexane co-treated with Toxaphene co-treated with Chlordan] results in increased expression of PIGU mRNA (PMID 37528559)
- [Aroclors co-treated with Hydrocarbons, Chlorinated co-treated with Hexachlorocyclohexane co-treated with Toxaphene co-treated with Chlordan] results in decreased expression of PLA2G6 mRNA (PMID 37528559)
- [Aroclors co-treated with Hydrocarbons, Chlorinated co-treated with Hexachlorocyclohexane co-treated with Toxaphene co-treated with Chlordan] results in decreased expression of PLCE1 mRNA (PMID 37528559)
- [Aroclors co-treated with Hydrocarbons, Chlorinated co-treated with Hexachlorocyclohexane co-treated with Toxaphene co-treated with Chlordan] results in increased expression of PLD2 mRNA (PMID 37528559)
- [Aroclors co-treated with Hydrocarbons, Chlorinated co-treated with Hexachlorocyclohexane co-treated with Toxaphene co-treated with Chlordan] results in increased expression of PLK3 mRNA (PMID 37528559)
- [Aroclors co-treated with Hydrocarbons, Chlorinated co-treated with Hexachlorocyclohexane co-treated with Toxaphene co-treated with Chlordan] results in increased expression of PMPCA mRNA (PMID 37528559)
- [Aroclors co-treated with Hydrocarbons, Chlorinated co-treated with Hexachlorocyclohexane co-treated with Toxaphene co-treated with Chlordan] results in increased expression of POLR3A mRNA (PMID 37528559)
- [Aroclors co-treated with Hydrocarbons, Chlorinated co-treated with Hexachlorocyclohexane co-treated with Toxaphene co-treated with Chlordan] results in increased expression of POLR3B mRNA (PMID 37528559)
- [Aroclors co-treated with Hydrocarbons, Chlorinated co-treated with Hexachlorocyclohexane co-treated with Toxaphene co-treated with Chlordan] results in increased expression of POLR3C mRNA (PMID 37528559)
- [Aroclors co-treated with Hydrocarbons, Chlorinated co-treated with Hexachlorocyclohexane co-treated with Toxaphene co-treated with Chlordan] results in increased expression of PPARG mRNA (PMID 37528559)
- [Aroclors co-treated with Hydrocarbons, Chlorinated co-treated with Hexachlorocyclohexane co-treated with Toxaphene co-treated with Chlordan] results in decreased expression of PPAT mRNA (PMID 37528559)
- [Aroclors co-treated with Hydrocarbons, Chlorinated co-treated with Hexachlorocyclohexane co-treated with Toxaphene co-treated with Chlordan] results in increased expression of PPP5C mRNA (PMID 37528559)
- [Aroclors co-treated with Hydrocarbons, Chlorinated co-treated with Hexachlorocyclohexane co-treated with Toxaphene co-treated with Chlordan] results in increased expression of PRKCSH mRNA (PMID 37528559)
- [Aroclors co-treated with Hydrocarbons, Chlorinated co-treated with Hexachlorocyclohexane co-treated with Toxaphene co-treated with Chlordan] results in increased expression of PRMT5 mRNA (PMID 37528559)
- [Aroclors co-treated with Hydrocarbons, Chlorinated co-treated with Hexachlorocyclohexane co-treated with Toxaphene co-treated with Chlordan] results in increased expression of PRMT7 mRNA (PMID 37528559)
- [Aroclors co-treated with Hydrocarbons, Chlorinated co-treated with Hexachlorocyclohexane co-treated with Toxaphene co-treated with Chlordan] results in increased expression of PRPF19 mRNA (PMID 37528559)
- [Aroclors co-treated with Hydrocarbons, Chlorinated co-treated with Hexachlorocyclohexane co-treated with Toxaphene co-treated with Chlordan] results in increased expression of PRPS1B mRNA (PMID 37528559)
- [Aroclors co-treated with Hydrocarbons, Chlorinated co-treated with Hexachlorocyclohexane co-treated with Toxaphene co-treated with Chlordan] results in increased expression of PSAP mRNA (PMID 37528559)
- [Aroclors co-treated with Hydrocarbons, Chlorinated co-treated with Hexachlorocyclohexane co-treated with Toxaphene co-treated with Chlordan] results in decreased expression of PSD2 mRNA (PMID 37528559)
- [Aroclors co-treated with Hydrocarbons, Chlorinated co-treated with Hexachlorocyclohexane co-treated with Toxaphene co-treated with Chlordan] results in increased expression of PSMC4 mRNA (PMID 37528559)
- [Aroclors co-treated with Hydrocarbons, Chlorinated co-treated with Hexachlorocyclohexane co-treated with Toxaphene co-treated with Chlordan] results in increased expression of PSMD12 mRNA (PMID 37528559)
- [Aroclors co-treated with Hydrocarbons, Chlorinated co-treated with Hexachlorocyclohexane co-treated with Toxaphene co-treated with Chlordan] results in increased expression of PTPA mRNA (PMID 37528559)
- [Aroclors co-treated with Hydrocarbons, Chlorinated co-treated with Hexachlorocyclohexane co-treated with Toxaphene co-treated with Chlordan] results in decreased expression of PTPN21 mRNA (PMID 37528559)
- [Aroclors co-treated with Hydrocarbons, Chlorinated co-treated with Hexachlorocyclohexane co-treated with Toxaphene co-treated with Chlordan] results in increased expression of QARS1 mRNA (PMID 37528559)
